Relations of Homo sapiens CETN2 in Comparative Toxicogenomics Database, through Pathway Commons
Pathway Commons computed the links between genes from records about chemicals. Many just mean that two genes share a chemical or a treatment in the cited papers.

CETN2 has its expression controlled by INS [PMID 28628672].
CETN2 has its state changed by AQP7 [PMID 11972053, 32406909]; AQP9 [PMID 11972053, 19341753, 32406909]; AS3MT [PMID 28537708, 32406909]; CTSL [PMID 23968587, 32406909]; GSTO1 [PMID 16930657, 32406909]; PNP [PMID 12928150, 19248796, 32406909]; SLCO1B1 [PMID 16479312, 32406909].
CETN2 is affected by 17beta-estradiol [PMID 23019147]; 2,3-dimethoxynaphthalene-1,4-dione [PMID 19031421]; 3-isobutyl-1-methyl-7H-xanthine [PMID 28628672]; 4,4'-sulfonyldiphenol [PMID 28628672]; N(alpha)-methyl-L-tryptophan [PMID 31054353]; N-nitrosodimethylamine [PMID 19031421]; aristolochic acid A [PMID 33212167]; arsenite(3-) [PMID 32406909]; atrazine [PMID 22378314]; benzo[a]pyrene [PMID 27901495]; bis(2-chloroethyl) sulfide [PMID 12884408]; bisphenol A [PMID 30903817]; bisphenol F [PMID 28628672]; chloropicrin [PMID 26352163]; copper(II) sulfate [PMID 19549813]; cyclosporin A [PMID 25562108]; dexamethasone [PMID 28628672]; dicrotophos [PMID 28302478]; disodium selenite [PMID 18175754]; doxorubicin [PMID 29803840]; hydrogen peroxide [PMID 20044591]; indometacin [PMID 28628672]; perfluorononanoic acid [PMID 25812627]; perfluorooctane-1-sulfonic acid [PMID 25812627]; perfluorooctanoic acid [PMID 25812627].
CETN2 is affected by potassium chromate [PMID 22714537]; trichostatin A [PMID 28542535]; urethane [PMID 28818685]; valproic acid [PMID 29154799].
CETN2 is in a complex with G3BP1.